1-tetradecanoyl-sn-glycero-3-phosphocholine + H2O = 1-tetradecanoyl-sn-glycerol + phosphocholine + H(+)
Rhea reaction RHEA:40999

Left side:
- 1-tetradecanoyl-sn-glycero-3-phosphocholine [1-myristoyl-sn-glycero-3-phosphocholine]: CHEBI:64489; formula C22H46NO7P, charge 0; SMILES CCCCCCCCCCCCCC(=O)OC[C@@H](O)COP(=O)([O-])OCC[N+](C)(C)C
- H2O [water]: CHEBI:15377; formula H2O, charge 0; SMILES O
Right side:
- 1-tetradecanoyl-sn-glycerol [1-myristoyl-sn-glycerol]: CHEBI:75536; formula C17H34O4, charge 0; SMILES CCCCCCCCCCCCCC(=O)OC[C@@H](O)CO
- phosphocholine [choline phosphate(1−)]: CHEBI:295975; formula C5H13NO4P, charge -1; SMILES C[N+](C)(C)CCOP(=O)([O-])[O-]
- H(+) [hydron]: CHEBI:15378; formula H, charge 1; SMILES [H+]
Reaction SMILES (left to right): [H][C@@](O)(COC(=O)CCCCCCCCCCCCC)COP(=O)([O-])OCC[N+](C)(C)C.[H]O[H]>>CCCCCCCCCCCCCC(=O)OC[C@@H](O)CO.C[N+](C)(C)CCOP(=O)([O-])[O-].[H+]
Status: approved, chemically balanced.
Specific form of: a 1-acyl-sn-glycero-3-phosphocholine + H2O = a 1-acyl-sn-glycerol + phosphocholine + H(+) (RHEA:44720)

Enzymes curated in Swiss-Prot (8 proteins, 8 organisms):
- Mus musculus (Mouse): Enpp6, Glycerophosphocholine cholinephosphodiesterase ENPP6 (Q8BGN3; physiological direction left-to-right; experimental; PMID:15788404)
- Bos taurus (Bovine): ENPP6, Glycerophosphocholine choline phosphodiesterase ENPP6 (F1N5C8; physiological direction left-to-right; by similarity)
- Danio rerio (Zebrafish) (Brachydanio rerio): enpp6, Glycerophosphocholine cholinephosphodiesterase ENPP6 (Q5BKW7; physiological direction left-to-right; by similarity)
- Homo sapiens (Human): ENPP6, Glycerophosphocholine cholinephosphodiesterase ENPP6 (Q6UWR7; physiological direction left-to-right; by similarity)
- Pongo abelii (Sumatran orangutan) (Pongo pygmaeus abelii): ENPP6, Glycerophosphocholine cholinephosphodiesterase ENPP6 (Q5RB45; physiological direction left-to-right; by similarity)
- Rattus norvegicus (Rat): Enpp6, Glycerophosphocholine cholinephosphodiesterase ENPP6 (B0BND0; physiological direction left-to-right; by similarity)
- Sus scrofa (Pig): ENPP6, Glycerophosphocholine cholinephosphodiesterase ENPP6 (Q58D68; physiological direction left-to-right; by similarity)
- Xenopus laevis (African clawed frog): enpp6, Glycerophosphocholine cholinephosphodiesterase ENPP6 (Q6DDP3; physiological direction left-to-right; by similarity)

Literature: PMID:15788404
